Ca2+signaling pathways in Beta-cells
Friend and foe: β-cell Ca2+ signaling and the development of diabetes. Paul V. Sabatini, et al. Mol Metab. 2019 Mar;21:1-12. PMC6407368, F2

Ca2+signaling pathways in β-cells. Following Ca2+ binding to Calmodulin (CaM), multiple downstream pathways are activated. CaM activates the Ca2+/Calmodulin-dependent protein kinase kinase (CaMKK) as well as members of the Ca2+/Calmodulin-dependent protein kinases (CaMK). Ca2+/CaM-bound CaMKK can phosphorylate and activate CaMKIV (A). Ca2+-bound CaM also activates the phosphatase Calcineurin (CaN) (B), which removes phosphate groups from CREB regulated transcription coactivator 2 (CRTC2) and nuclear factor of activated T cells (NFAT) proteins, resulting in their nuclear localization. CRTC2 can be inactivated through phosphorylation by microtubule affinity regulating kinase 2 (MARK2) and salt inducible kinase 2 (SIK2) (C), and NFAT can be inactivated by the kinases GSK3B and DYRK1A (D). Ca2+ results in the activation of p44/p42 (ERK1/2) or the MAP kinase pathway through the stimulation of Ras-GRF by CaM and the dephosphorylation of Raf by CaN (E). The NF-κB pathway can also be activated by Ca2+ in β-cells through the phosphorylation of IκB, which releases the p50 and p65 subunits (F). The upstream activation of various CaMKs and members of the MAP kinase pathway result in the phosphorylation and activation of cAMP response element binding (CREB) (G).

Possible Homo sapiens genes, matched automatically to the figure's text: CRTC2, MARK2, SIK2, DYRK1A, GSK3B
Possible Mus musculus genes, matched automatically to the figure's text: ras, Crtc2, Mark2, Sik2, Dyrk1a, Gsk3b
